UDP-N-acetyl-alpha-D-glucosamine biosynthesis in Trichlorobacter lovleyi (strain ATCC BAA-1151 / DSM 17278 / SZ) (Geobacter lovleyi)

Class: Nucleotide-sugar biosynthesis

Sub-pathway: N-acetyl-alpha-D-glucosamine 1-phosphate from alpha-D-glucosamine 6-phosphate (route II)
Step 2 of 2: Bifunctional protein GlmU, gene glmU (Glov_0702), UniProt B3E414, EC 2.7.7.23, 2.3.1.157
  alpha-D-glucosamine 1-phosphate + acetyl-CoA = N-acetyl-alpha-D-glucosamine 1-phosphate + CoA + H(+) [RHEA:13725]
  N-acetyl-alpha-D-glucosamine 1-phosphate + UTP + H(+) = UDP-N-acetyl-alpha-D-glucosamine + diphosphate [RHEA:13509]
  Cofactors: Mg(2+)
  Location: Cytoplasm
  Function: Catalyzes the last two sequential reactions in the de novo biosynthetic pathway for UDP-N-acetylglucosamine (UDP-GlcNAc). The C-terminal domain catalyzes the transfer of acetyl group from acetyl coenzyme A to glucosamine-1-phosphate (GlcN-1-P) to produce N-acetylglucosamine-1-phosphate (GlcNAc-1-P), which is converted into UDP-GlcNAc by the transfer of uridine 5-monophosphate (from uridine 5-triphosphate), a reaction catalyzed by the N-terminal domain.
  Evidence for the pathway: by sequence model

Sub-pathway: UDP-N-acetyl-alpha-D-glucosamine from N-acetyl-alpha-D-glucosamine 1-phosphate
Step 1 of 1: Bifunctional protein GlmU, gene glmU (Glov_0702), UniProt B3E414, EC 2.7.7.23, 2.3.1.157
  alpha-D-glucosamine 1-phosphate + acetyl-CoA = N-acetyl-alpha-D-glucosamine 1-phosphate + CoA + H(+) [RHEA:13725]
  N-acetyl-alpha-D-glucosamine 1-phosphate + UTP + H(+) = UDP-N-acetyl-alpha-D-glucosamine + diphosphate [RHEA:13509]
  Cofactors: Mg(2+)
  Location: Cytoplasm
  Function: Catalyzes the last two sequential reactions in the de novo biosynthetic pathway for UDP-N-acetylglucosamine (UDP-GlcNAc). The C-terminal domain catalyzes the transfer of acetyl group from acetyl coenzyme A to glucosamine-1-phosphate (GlcN-1-P) to produce N-acetylglucosamine-1-phosphate (GlcNAc-1-P), which is converted into UDP-GlcNAc by the transfer of uridine 5-monophosphate (from uridine 5-triphosphate), a reaction catalyzed by the N-terminal domain.
  Evidence for the pathway: by sequence model
